Organism: Arabidopsis thaliana
Source: AraCyc 15.0

Steps:
1. GDP-β-L-galactose + α-D-glucopyranose 1-phosphate => β-L-galactose 1-phosphate + GDP-α-D-glucose (EC 2.7.7.69)
   enzyme: GDP-L-galactose:hexose-1-phosphate guanylyltransferase, encoded by VTC2 (AT4G26850.1); evidence: experimental, PMID 17485667. Note: In this study, it was shown D-mannose-1-phosphate was a significantly better guanyl acceptor than phosphate or pyrophosphate. Other sugar phosphates including D-glucose-1-phosphate, D-galactose-1-phosphate and L-myoinositol-1-phosphate are all good guanyl acceptors.
   follows step 3
2. GDP-α-D-glucose => GDP-α-D-mannose (EC 5.1.3)
   no enzyme is linked to this step in the database
3. GDP-α-D-mannose <=> GDP-β-L-galactose (EC 5.1.3.18)
   enzyme: GDP-D-mannose-3",5"-epimerase, encoded by GME (AT5G28840.1); evidence: experimental, PMID 12954624

Genes (2): VTC2, GME

The pathway described above is: extended VTC2 cycle

Identifier: PWY4FS-13
Pathway class: Sugar Degradation
Linked pathways: β-L-galactose 1-phosphate -> L-ascorbate biosynthesis I (L-galactose pathway)
Evidence: author statement, experimental
References: PMID 17485667, 17950389

Summary:
Ascorbate (vitamin C) is an important antioxidant and an enzyme cofactor. Higher plants and higher animals (but not humans) can synthesize ascorbate. Plants provide the major dietary vitamin C source for humans. The plant ascorbate biosynthesis pathways have only been recently proposed. They differ from what was found in mammals. 

About the different routes of ascorbate biosynthesis in plants:

The existence of alternative routes in plants and the contribution of each route to ascorbate biosynthesis in vivo have been under debate. Wheeler et al originally proposed a so called linear L-galactose pathway (see L-ascorbate biosynthesis I (L-galactose pathway)) that will require PMI (phosphomannose isomerase), PMM (phosphomannomutase) and VTC1 (GDP-D-mannose pyrophosphorylase) among the others [PMID 9620799]. The failure of detecting PMI activity in many plants in the past has prompted the search for alternative routes and the subsequent proposal of the L-gulose pathway (see L-ascorbate biosynthesis II (L-gulose pathway)) [PMID 12954627], VTC2 cycle (see VTC2 cycle) [PMID 17485667], and extended VTC2 cycle (depicted here) [PMID 17950389]. However, the recent detection of PMI activity in Arabidopsis, the lower ascorbate contents observed in a PMI silencing line of tobacco, and conversely the higher ascorbate contents obtained in a PMI over-expressing line, and the lower ascorbate levels in the Arabidopsis VTC1 mutants all argue in favor of the linear L-galactose pathway (reviewed in [PMID 18824398]). 

Another controversial is on VTC2/VTC5. Two activities of VTC2 have been reported, GDP-L-galactose phosphorylase and GDP-L-galactose: hexose-1-P guanylyltransferase. One study suggested the major activity of VTC2 being the guanylyltransferase activity [PMID 17485667], whereas another study suggested phosphorylase being the major activity of VTC2 [PMID 17462988]. The guanylyltransferase activity is critical for the VTC2 cycle and the extended VTC2 cycle. Nonetheless, both activities lead to the formation of L-galactose-1-P, an intermediate in the L-galactose pathway. Arabidopsis double mutants of VTC2/VTC5 are seedling lethal, which can be rescued by supplementation with L-galactose [PMID 17877701]. It demonstrates that the L-galactose pathway is a critical source of ascorbate, at least in Arabidopsis. 

The extended VTC2 cycle, includes an extra yet unidentified enzyme in comparison with the VTC2 cycle. The putative GDP-D-mannose 2"-epimerase catalyzes the reversible conversion of GDP-D-glucose to GDP-D-mannose. GDP-D-glucose, that can be formed by VTC2, strongly inhibits the GDP-D-mannose 3",5"-epimerase, another enzyme in the VTC2 cycle. Thus, the conversion of the "toxic" GDP-D-glucose by the extended VTC2 cycle puts the pathway in favor over the original VTC2 cycle (reviewed in [PMID 17950389]). In addition, the extended VTC2 cycle can make direct use of D-glucose-1-P which is derived from photosynthesis. 

The intermediate GDP-sugars in ascorbate biosynthesis are also substrates for cell wall polysaccharides and protein glycosylation.
